Molecular Signals Elicited by GPCR Agonists in Hypertension, Cardiovascular Remodeling: Are MMPs and ADAMs Elusive Therapeutic Targets?.
Molecular Signals Elicited by GPCR Agonists in Hypertension, Cardiovascular Remodeling: Are MMPs and ADAMs Elusive Therapeutic Targets?. Xiang Wang, et al. Curr Hypertens Rev. ;8(3):159-180. PMC4071059, Figure 3

Major signal transduction pathways in GPCR agonist-induced hypertrophy and fibrosis.GPCR: G protein-coupled receptor.MP: metalloproteinase.PI3K: phosphatidylinositol 3-kinase.DAG: 1,2-diacylglycerol.GRB-2: growth factor receptor-bound protein 2.Sos: son of sevenless.PIP2: phosphatidylinositol (4,5)-bisphosphate.PIP3: phosphatidylinositol (3,4,5)-bisphosphate.PDK-1: phosphoinositide-dependent protein kinase 1.TSC-2: Tuberous sclerosis protein 2.GSK-3β: glycogen synthase kinase-3β.mTOR: mammalian target of rapamycin.eIF4E: eukaryotic translation initiation factor 4E.eIF2B: eukaryotic translation initiation factor 2B.eEF-2: eukaryotic translation elongation factor 2.eEF2K: eEF2 kinase.4EBP-1: eIF4E binding protein-1.S6K: ribosomal protein S6 kinase.ERK: extracellular signal-regulated kinases.MEK: mitogen-activated protein kinase kinase.ROS: reactive oxygen species.AC: adenylyl cyclase.PKA: cAMP-dependent protein kinase.PLC-β: phopholipase C isoform β.IP3: inositol 1,4,5-triphosphate.PKC: protein kinase C.PKD: protein kinase D.CaN: calcineurin.CREB: cAMP response element binding protein.HDAC: histone deacetylase.AP-1: activator protein 1.NFAT: nuclear factor of activated T-cell.Red arrows: adenylyl cyclase-PKA pathway.Purple arrows: PLC-pathway.Green arrows: Ca2+pathway.Light blue arrows: PKC pathway.Blue arrows: Raf-MEK-ERK pathway.Pink arrows: PI3K-Akt pathway.Orange arrows: ROS pathway.Purple arrows: Smad pathway.

Possible Homo sapiens genes, matched automatically to the figure's text: TBR1, GRB2, SMAD2, SMAD3, PDK1, SMAD6, TSC2, SMAD7, RHEB, SMAD4, GSK3B, MTOR, EEF2K, EIF4E, ELK1, GATA4
